MNXR170665: beta-1,3-galactosyl-O-glycosyl-glycoprotein beta-1,6-N-acetylglucosaminyltransferase

Reaction: a 3-O-[beta-D-galactosyl-(1->3)-N-acetyl-alpha-D-galactosaminyl]-L-seryl-[protein] (MNXM1090779) + UDP-N-acetyl-alpha-D-glucosamine (MNXM1104529) = 3-O-{beta-D-galactosyl-(1->3)-[N-acetyl-beta-D-glucosaminyl-(1->6)]-N-acetyl-alpha-D-galactosaminyl}-L-seryl-[protein] (MNXM1090886) + UDP (MNXM1102128)
Not balanced or not checked.
Compounds:
- a 3-O-[beta-D-galactosyl-(1->3)-N-acetyl-alpha-D-galactosaminyl]-L-seryl-[protein] (MNXM1090779; rheaG:13922)
- UDP-N-acetyl-alpha-D-glucosamine (MNXM1104529; chebi:57705), C17H25N3O17P2, charge -2, SMILES CC(=O)N[C@H]1[C@@H](OP(=O)([O-])OP(=O)([O-])OC[C@H]2O[C@@H](N3C=CC(=O)NC3=O)[C@H](O)[C@@H]2O)O[C@H](CO)[C@@H](O)[C@@H]1O
- 3-O-{beta-D-galactosyl-(1->3)-[N-acetyl-beta-D-glucosaminyl-(1->6)]-N-acetyl-alpha-D-galactosaminyl}-L-seryl-[protein] (MNXM1090886; rheaG:14419)
- UDP (MNXM1102128; chebi:58223), C9H11N2O12P2, charge -3, SMILES O=C1C=CN([C@@H]2O[C@H](COP(=O)([O-])OP(=O)([O-])[O-])[C@@H](O)[C@H]2O)C(=O)N1
EC numbers: 2.4.1.102 (beta-1,3-galactosyl-O-glycosyl-glycoprotein beta-1,6-N-acetylglucosaminyltransferase)

The same reaction in each source database:
- Rhea 56212: a 3-O-[beta-D-galactosyl-(1->3)-N-acetyl-alpha-D-galactosaminyl]-L-seryl-[protein] + UDP-N-acetyl-alpha-D-glucosamine = 3-O-{beta-D-galactosyl-(1->3)-[N-acetyl-beta-D-glucosaminyl-(1->6)]-N-acetyl-alpha-D-galactosaminyl}-L-seryl-[protein] + UDP + H(+)
